MNXR190233: Fatty-acid--CoA ligase

Reaction: eicosanoyl-CoA + diphosphate + AMP = eicosanoate + ATP + CoA
Mass and charge balanced.
Compounds:
- eicosanoyl-CoA (MNXM1103962; chebi:57380), C41H70N7O17P3S, charge -4, SMILES CCCCCCCCCCCCCCCCCCCC(=O)SCCNC(=O)CCNC(=O)[C@H](O)C(C)(C)COP(=O)([O-])OP(=O)([O-])OC[C@H]1O[C@@H](N2C=NC3=C2N=CN=C3N)[C@H](O)[C@@H]1OP(=O)([O-])[O-]
- diphosphate (MNXM11; chebi:33019), HO7P2, charge -3, SMILES [H]OP(=O)([O-])OP(=O)([O-])[O-]
- AMP (MNXM728294; chebi:456215), C10H12N5O7P, charge -2, SMILES NC1=NC=NC2=C1N=CN2[C@@H]1O[C@H](COP(=O)([O-])[O-])[C@@H](O)[C@H]1O
- eicosanoate (MNXM2976; chebi:32360), C20H39O2, charge -1, SMILES CCCCCCCCCCCCCCCCCCCC(=O)[O-]
- ATP (MNXM3; chebi:30616), C10H12N5O13P3, charge -4, SMILES NC1=NC=NC2=C1N=CN2[C@@H]1O[C@H](COP(=O)([O-])OP(=O)([O-])OP(=O)([O-])[O-])[C@@H](O)[C@H]1O
- CoA (MNXM727276; chebi:57287), C21H32N7O16P3S, charge -4, SMILES CC(C)(COP(=O)([O-])OP(=O)([O-])OC[C@H]1O[C@@H](N2C=NC3=C2N=CN=C3N)[C@H](O)[C@@H]1OP(=O)([O-])[O-])[C@@H](O)C(=O)NCCC(=O)NCCS
EC numbers: 6.2.1.3 (long-chain-fatty-acid--CoA ligase)

The same reaction in each source database:
- BiGG FACOAL200 (Fatty-acid--CoA ligase): AMP C10H12N5O7P + Diphosphate + Arachidyl coenzyme A = ATP C10H12N5O13P3 + Coenzyme A + Arachidic acid
- BiGG FACOAL_C200_x (Long chain acyl-CoA synthetase (20:0)): AMP C10H12N5O7P + Diphosphate + Arachidyl coenzyme A = ATP C10H12N5O13P3 + Coenzyme A + Arachidic acid
- BiGG HMR_2966 (Long-Chain-Fatty-Acid Coenzyme A Ligase): AMP C10H12N5O7P + Diphosphate + Arachidyl coenzyme A = Coenzyme A + ATP C10H12N5O13P3 + Arachidic acid
- Rhea 46208: eicosanoate + ATP + CoA = eicosanoyl-CoA + AMP + diphosphate
- ModelSEED rxn37323 (acyl-coenzyme A ligase; ACS3; FAA1; LCFA synthetase; RXN-7904.c.metaexp.ARACHIDIC_ACID_CPD-9965; acyl coenzyme A synthetase; acyl-CoA ligase; acyl-CoA synthetase; acyl-activating enzyme; arachidonyl-CoA synthetase; fatty acid CoA ligase; fatty acid elongase; fatty acid thiokinase (long chain); fatty acyl-coenzyme A synthetase; lignoceroyl-CoA synthase; long chain fatty acyl-CoA synthetase; long-chain acyl CoA synthetase; long-chain acyl-CoA synthetase I; long-chain acyl-CoA synthetase II; long-chain acyl-coenzyme A synthetase; long-chain fatty acid:CoA ligase (AMP-forming); long-chain fatty acyl coenzyme A synthetase; long-chain-fatty-acid-CoA ligase; oleoyl-CoA synthetase; palmitoyl coenzyme A synthetase; palmitoyl-CoA ligase; palmitoyl-CoA synthase; pristanoyl-CoA synthetase; stearoyl-CoA synthetase; thiokinase): ATP + CoA + Arachidic acid = PPi + AMP + H+ + Icosanoyl-CoA
- ModelSEED rxn37325 (acyl-coenzyme A ligase; ACS3; FAA1; LCFA synthetase; RXN-7904.d.metaexp.ARACHIDIC_ACID_CPD-9965; acyl coenzyme A synthetase; acyl-CoA ligase; acyl-CoA synthetase; acyl-activating enzyme; arachidonyl-CoA synthetase; fatty acid CoA ligase; fatty acid elongase; fatty acid thiokinase (long chain); fatty acyl-coenzyme A synthetase; lignoceroyl-CoA synthase; long chain fatty acyl-CoA synthetase; long-chain acyl CoA synthetase; long-chain acyl-CoA synthetase I; long-chain acyl-CoA synthetase II; long-chain acyl-coenzyme A synthetase; long-chain fatty acid:CoA ligase (AMP-forming); long-chain fatty acyl coenzyme A synthetase; long-chain-fatty-acid-CoA ligase; oleoyl-CoA synthetase; palmitoyl coenzyme A synthetase; palmitoyl-CoA ligase; palmitoyl-CoA synthase; pristanoyl-CoA synthetase; stearoyl-CoA synthetase; thiokinase): ATP + CoA + Arachidic acid = PPi + AMP + H+ + Icosanoyl-CoA
- ModelSEED rxn37329 (acyl-coenzyme A ligase; ACS3; FAA1; LCFA synthetase; RXN-7904.m.metaexp.ARACHIDIC_ACID_CPD-9965; acyl coenzyme A synthetase; acyl-CoA ligase; acyl-CoA synthetase; acyl-activating enzyme; arachidonyl-CoA synthetase; fatty acid CoA ligase; fatty acid elongase; fatty acid thiokinase (long chain); fatty acyl-coenzyme A synthetase; lignoceroyl-CoA synthase; long chain fatty acyl-CoA synthetase; long-chain acyl CoA synthetase; long-chain acyl-CoA synthetase I; long-chain acyl-CoA synthetase II; long-chain acyl-coenzyme A synthetase; long-chain fatty acid:CoA ligase (AMP-forming); long-chain fatty acyl coenzyme A synthetase; long-chain-fatty-acid-CoA ligase; oleoyl-CoA synthetase; palmitoyl coenzyme A synthetase; palmitoyl-CoA ligase; palmitoyl-CoA synthase; pristanoyl-CoA synthetase; stearoyl-CoA synthetase; thiokinase): ATP + CoA + Arachidic acid = PPi + AMP + H+ + Icosanoyl-CoA
- ModelSEED rxn37334 (acyl-coenzyme A ligase; ACS3; FAA1; LCFA synthetase; RXN-7904.v.metaexp.ARACHIDIC_ACID_CPD-9965; acyl coenzyme A synthetase; acyl-CoA ligase; acyl-CoA synthetase; acyl-activating enzyme; arachidonyl-CoA synthetase; fatty acid CoA ligase; fatty acid elongase; fatty acid thiokinase (long chain); fatty acyl-coenzyme A synthetase; lignoceroyl-CoA synthase; long chain fatty acyl-CoA synthetase; long-chain acyl CoA synthetase; long-chain acyl-CoA synthetase I; long-chain acyl-CoA synthetase II; long-chain acyl-coenzyme A synthetase; long-chain fatty acid:CoA ligase (AMP-forming); long-chain fatty acyl coenzyme A synthetase; long-chain-fatty-acid-CoA ligase; oleoyl-CoA synthetase; palmitoyl coenzyme A synthetase; palmitoyl-CoA ligase; palmitoyl-CoA synthase; pristanoyl-CoA synthetase; stearoyl-CoA synthetase; thiokinase): ATP + CoA + Arachidic acid = PPi + AMP + H+ + Icosanoyl-CoA
- ModelSEED rxn37339 (acyl-coenzyme A ligase; ACS3; FAA1; LCFA synthetase; RXN-7904.x.metaexp.ARACHIDIC_ACID_CPD-9965; acyl coenzyme A synthetase; acyl-CoA ligase; acyl-CoA synthetase; acyl-activating enzyme; arachidonyl-CoA synthetase; fatty acid CoA ligase; fatty acid elongase; fatty acid thiokinase (long chain); fatty acyl-coenzyme A synthetase; lignoceroyl-CoA synthase; long chain fatty acyl-CoA synthetase; long-chain acyl CoA synthetase; long-chain acyl-CoA synthetase I; long-chain acyl-CoA synthetase II; long-chain acyl-coenzyme A synthetase; long-chain fatty acid:CoA ligase (AMP-forming); long-chain fatty acyl coenzyme A synthetase; long-chain-fatty-acid-CoA ligase; oleoyl-CoA synthetase; palmitoyl coenzyme A synthetase; palmitoyl-CoA ligase; palmitoyl-CoA synthase; pristanoyl-CoA synthetase; stearoyl-CoA synthetase; thiokinase): ATP + CoA + Arachidic acid = PPi + AMP + H+ + Icosanoyl-CoA
- VMH FACOAL200: ATP + Coenzyme A + arachidate => AMP + Diphosphate + arachidyl coenzyme A
- VMH HMR_2966: ATP + Coenzyme A + arachidate => AMP + Diphosphate + arachidyl coenzyme A
